One subsystem of iEK1008, a genome-scale metabolic model of Mycobacterium tuberculosis H37Rv: 11 reactions and 6 genes.

1. Isocitrate lyase, EC 4.1.3.1
   Isocitrate => Glyoxylate + Succinate  (cytosol)
   Genes: icl1 [Rv0467] or (aceAa [Rv1915] and aceAb [Rv1916])
   Rhea 13248, 13245; KEGG R00479; MetaNetX MNXR100789

2. Glyoxylate oxidase
   Glyoxylate + H2O + NAD+ => 2 H+ + NADH + Oxalate  (cytosol)
   MetaNetX MNXR100304

3. OXACOAL, EC 6.2.1.8
   ATP + CoA + Oxalate <=> AMP + Oxalyl-CoA + Diphosphate  (cytosol)
   Rhea 18296, 18293; KEGG R01558; MetaNetX MNXR102232

4. Oxalyl-CoA decarboxylase, EC 4.1.1.8
   H+ + Oxalyl-CoA => CO2 + Formyl-CoA(4-)  (cytosol)
   Genes: oxcA [Rv0118c]
   Rhea 19335, 19336; KEGG R01908; MetaNetX MNXR102239

5. Gylcine dehydrogenase (deamidating)
   Glyoxylate + H+ + NADH + Ammonium => Glycine + H2O + NAD+  (cytosol)
   Genes: ald [Rv2780]

6. Phosphoglycolate phosphatase, EC 3.1.3.18
   2-Phosphoglycolate + H2O => Glycolate + Phosphate  (cytosol)
   Rhea 14369, 14371; KEGG R01334; MetaNetX MNXR102543

7. Glycolate oxidase, EC 1.1.3.15
   Glycolate + O2 => Glyoxylate + Hydrogen peroxide  (cytosol)
   Genes: Rv1257c
   Rhea 25314, 25313; KEGG R00475; MetaNetX MNXR100338

8. Glycolate oxidase
   Glycolate + Ubiquinone-8 => Glyoxylate + Ubiquinol-8  (cytosol)
   Genes: Rv1257c
   MetaNetX MNXR100339

9. Glycolate oxidase
   Glycolate + Menaquinone 8 => Glyoxylate + Menaquinol 8  (cytosol)
   Genes: Rv1257c
   MetaNetX MNXR100340

10. Glycolate oxidase
   2-Demethylmenaquinone 8 + Glycolate => 2-Demethylmenaquinol 8 + Glyoxylate  (cytosol)
   Genes: Rv1257c
   MetaNetX MNXR100341

11. Glycolaldehyde dehydrogenase, EC 1.2.1.21
   Glycolaldehyde + H2O + NAD+ => Glycolate + 2 H+ + NADH  (cytosol)
   Rhea 20004, 20002; KEGG R01333; MetaNetX MNXR100060

Subsystem: Glyoxylate Metabolism